Reaction: H(+) (MNXM1) [side 1] + ADP (MNXM40333) [side 1] + 2-deoxy-D-galactopyranose (MNXM734612) [side 1] + phosphate (MNXM9) [side 1] = ATP (MNXM3) [side 1] + 2-deoxy-D-galactopyranose (MNXM734612) [side 2] + H2O (WATER) [side 1]
Mass and charge balanced. Transport between compartments.
Compounds:
- H(+) (MNXM1; mnx:PROTON), H, charge 1, SMILES [H+]
- ADP (MNXM40333; chebi:456216), C10H12N5O10P2, charge -3, SMILES NC1=NC=NC2=C1N=CN2[C@@H]1O[C@H](COP(=O)([O-])OP(=O)([O-])[O-])[C@@H](O)[C@H]1O
- 2-deoxy-D-galactopyranose (MNXM734612; chebi:90759), C6H12O5, charge 0, SMILES OC[C@H]1OC(O)C[C@@H](O)[C@H]1O
- phosphate (MNXM9; chebi:43474), HO4P, charge -2, SMILES [H]OP(=O)([O-])[O-]
- ATP (MNXM3; chebi:30616), C10H12N5O13P3, charge -4, SMILES NC1=NC=NC2=C1N=CN2[C@@H]1O[C@H](COP(=O)([O-])OP(=O)([O-])OP(=O)([O-])[O-])[C@@H](O)[C@H]1O
- H2O (WATER; mnx:WATER), H2O, charge 0, SMILES [H]O[H]

The same reaction in each source database:
- ModelSEED: H2O [inside] + ATP [inside] + 2-Deoxy-D-galactose [outside] = ADP [inside] + Phosphate [inside] + H+ [inside] + 2-Deoxy-D-galactose [inside]

Names: monosaccharide-transporting ATPase; 3.6.3.17-RXN.ce.metaexp.CPD-5861_CPD-5861; ATP phosphohydrolase (monosaccharide-importing)
EC numbers: 3.6.3.17 (Transferred entry: 7.5.2.8)
Source identifiers: ModelSEED rxn18421
MetaNetX MNXR174743
